# D-1-Aminopropan-2-ol O-phosphate
KEGG compound C04122
Also called: (R)-1-Aminopropan-2-yl phosphate

Properties:
Formula: C3H10NO4P
Exact mass: 155.0347
Mol weight: 155.09

Reactions:
Adenosyl cobyrinate hexaamide + D-1-Aminopropan-2-ol O-phosphate + ATP <=> Adenosyl cobinamide phosphate + ADP + Orthophosphate (R06529, EC 6.3.1.10)
L-Threonine O-3-phosphate <=> D-1-Aminopropan-2-ol O-phosphate + CO2 (R06530, EC 4.1.1.81)

Pathways:
Porphyrin metabolism (map00860)
Metabolic pathways (map01100)

Cross-references:
PubChem: 6809
ChEBI: 28390
J-GLOBAL: J933.541B
